Biosynthesis of unsaturated fatty acids (pathway)

ModelSEED model template for Gram-positive bacteria, version 7. Each reaction is followed by the functional roles that bring it into a model.

2 H+ + Malonyl-CoA + Palmitoyl-CoA => CoA + CO2 + 3-Oxostearoyl-CoA (rxn07572; conditional)
NADPH + H+ + 3-Oxostearoyl-CoA <=> NADP + 3-Hydroxystearoyl-CoA (rxn07573; gapfilling)
3-Hydroxystearoyl-CoA <=> H2O + (2E)-Octadecenoyl-CoA (rxn07574; conditional)
NADPH + (2E)-Octadecenoyl-CoA <=> NADP + strcoa (rxn07575; conditional)
H2O + strcoa => CoA + H+ + ocdca (rxn08444; conditional)
  requires: Acyl-CoA thioesterase II (EC 3.1.2.-)
(6Z,9Z,12Z,15Z,18Z,21Z)-3-Hydroxytetracosahexa-6,9,12,15,18,21- enoyl-CoA <=> H2O + (2E,6Z,9Z,12Z,15Z,18Z,21Z)-Tetracosahepta-2,6,9,12,15,18,21-enoyl- CoA (rxn07725; conditional)
FAD + H+ + (6Z,9Z,12Z,15Z,18Z,21Z)-Tetracosahexaenoyl-CoA <=> FADH2 + (2E,6Z,9Z,12Z,15Z,18Z,21Z)-Tetracosahepta-2,6,9,12,15,18,21-enoyl- CoA (rxn07724; conditional)
NAD + (6Z,9Z,12Z,15Z,18Z,21Z)-3-Hydroxytetracosahexa-6,9,12,15,18,21- enoyl-CoA <=> NADH + H+ + (6Z,9Z,12Z,15Z,18Z,21Z)-3-Oxotetracosahexa-6,9,12,15,18,21-enoyl-CoA (rxn07726; conditional)
Acetyl-CoA + (4Z,7Z,10Z,13Z,16Z,19Z)-Docosahexaenoyl-CoA => CoA + (6Z,9Z,12Z,15Z,18Z,21Z)-3-Oxotetracosahexa-6,9,12,15,18,21-enoyl-CoA (rxn07727; conditional)
(6Z,9Z,12Z,15Z,18Z)-3-Hydroxytetracosapenta-6,9,12,15,18-enoyl-CoA <=> H2O + (2E,6Z,9Z,12Z,15Z,18Z)-Tetracosahexa-2,6,9,12,15,18-enoyl-CoA (rxn07741; conditional)
FAD + H+ + (6Z,9Z,12Z,15Z,18Z)-Tetracosapentaenoyl-CoA <=> FADH2 + (2E,6Z,9Z,12Z,15Z,18Z)-Tetracosahexa-2,6,9,12,15,18-enoyl-CoA (rxn07740; conditional)
NAD + (6Z,9Z,12Z,15Z,18Z)-3-Hydroxytetracosapenta-6,9,12,15,18-enoyl-CoA <=> NADH + H+ + (6Z,9Z,12Z,15Z,18Z)-3-Oxotetracosapenta-6,9,12,15,18-enoyl-CoA (rxn07742; conditional)
Acetyl-CoA + (4Z,7Z,10Z,13Z,16Z)-Docosapentaenoyl-CoA => CoA + (6Z,9Z,12Z,15Z,18Z)-3-Oxotetracosapenta-6,9,12,15,18-enoyl-CoA (rxn07743; conditional)
H2O + Icosanoyl-CoA => CoA + 2 H+ + Arachidic acid (rxn11710; conditional)
H2O + Oleoyl-CoA => CoA + 2 H+ + Oleate (rxn11711; conditional)
H2O + Linoleoyl-CoA => CoA + 2 H+ + Linoleate (rxn11712; conditional)
H2O + alpha-Linolenoyl-CoA => CoA + 2 H+ + Linolenate (rxn11713; conditional)
H2O + (5Z,8Z,11Z,14Z,17Z)-Icosapentaenoyl-CoA => CoA + 2 H+ + Eicosapentaenoic acid (rxn11714; conditional)
H2O + (4Z,7Z,10Z,13Z,16Z,19Z)-Docosahexaenoyl-CoA => CoA + 2 H+ + Docosahexaenoic acid (rxn11715; conditional)
H2O + gamma-Linolenoyl-CoA => CoA + 2 H+ + Gamolenic acid (rxn11716; conditional)
H2O + 8,11,14-Icosatrienoyl-CoA => CoA + 2 H+ + 8,11,14-Icosatrienoate (rxn11717; conditional)
H2O + Arachidonyl-CoA => CoA + 2 H+ + Arachidonate (rxn11718; conditional)
H2O + Behenoyl-CoA => CoA + H+ + Docosanoate (rxn11719; conditional)
H2O + Lignoceroyl-CoA => CoA + 2 H+ + tetracosanoate (rxn11720; conditional)
H2O + Icosenoyl-CoA => CoA + 2 H+ + Icosenoic acid (rxn11721; conditional)
H2O + Docosenoyl-CoA => CoA + 2 H+ + Erucic acid (rxn11722; conditional)
H2O + Nervonoyl-CoA => CoA + 2 H+ + Nervonic acid (rxn11723; conditional)
H2O + (7Z,10Z,13Z,16Z,19Z)-Docosapentaenoyl-CoA => CoA + 2 H+ + Docosapentaenoic acid (rxn11724; conditional)
H2O + (11Z,14Z)-Icosadienoyl-CoA => CoA + 2 H+ + Icosadienoic acid (rxn11725; conditional)
H2O + (7Z,10Z,13Z,16Z)-Docosatetraenoyl-CoA => CoA + 2 H+ + Adrenic acid (rxn11726; conditional)
H2O + (11Z,14Z,17Z)-Icosatrienoyl-CoA => CoA + 2 H+ + ETA (rxn11727; conditional)
H2O + (13Z,16Z)-Docosadi-13,16-enoyl-CoA => CoA + 2 H+ + 13,16-Docosadienoic acid (rxn11801; conditional)